SGK2 (serum/glucocorticoid regulated kinase 2)
Homo sapiens, iPTMnet

Substrates (phosphorylation sites) (1):
- FOXO3 (forkhead box O3): S253 (SIGNOR); T32 (SIGNOR); PMID 11154281
